Ortholog: RUN domain-containing protein 3
KEGG ortholog K24787
Symbol: RUNDC3

Genes in model organisms
- Homo sapiens (human): RUNDC3A, RUNDC3B
- Rattus norvegicus (rat): Rundc3a, Rundc3b
